Embryonic cranial skeleton morphogenesis enabled by bicra Drer
GO-CAM causal activity model. Organism: Danio rerio.
Gene products: bicra

Activities:
1. activity of bicra [PMID 33232675]
   is causally upstream of or within embryonic cranial skeleton morphogenesis [PMID 33232675]